# ycjG

Organism: Escherichia coli K-12 MG1655
Source: RegulonDB 14.5
Location: 1388930-1389895, forward strand
Promoter sequences: the transcription start is the capital letter

Genes in order:
1. ycjG (b1325): L-Ala-D/L-Glu epimerase

Transcription units:
- ycjG, from promoter ycjGp, start -56 from ycjG, sequence ttatctttcctgtttacatatagttaacgtcacacctagtttatgctaactgtcaataacAcagcaaacgctatttgcgct; repressed by PgrR. Weak evidence.
